A biochemical reaction

Equation:
2 6,7-Dimethyl-8-(D-ribityl)lumazine <=> Riboflavin + 5-Amino-6-(1-D-ribitylamino)uracil

Compounds:
- Riboflavin (C00255, C17H20N4O6)
- 6,7-Dimethyl-8-(D-ribityl)lumazine (C04332, C13H18N4O6)
- 5-Amino-6-(1-D-ribitylamino)uracil (C04732, C9H16N4O6)

Substrate-product pairs:
- Riboflavin / 6,7-Dimethyl-8-(D-ribityl)lumazine (RC00958)
- 6,7-Dimethyl-8-(D-ribityl)lumazine / 5-Amino-6-(1-D-ribitylamino)uracil (RC00960)

Pathways:
- Riboflavin metabolism (map00740)
- Metabolic pathways (map01100)
- Biosynthesis of secondary metabolites (map01110)
- Biosynthesis of cofactors (map01240)

Modules:
- Riboflavin biosynthesis, plants and bacteria, GTP => riboflavin/FMN/FAD (M00125)
- Riboflavin biosynthesis, fungi, GTP => riboflavin/FMN/FAD (M00911)

Name of this reaction: 6,7-dimethyl-8-(1-D-ribityl)lumazine:6,7-dimethyl-8-(1-D-ribityl)lumazine 2,3-butanediyltransferase
KEGG reaction R00066

Enzymes:
- riboflavin synthase (EC 2.5.1.9)

Orthologs:
- riboflavin synthase (ribE, RIB5, K00793): budding yeast RIB5; Arabidopsis AT2G20690; E. coli ribC

Cross-references:
- RHEA: 20775
